6-methoxy-3-methyl-2-all-trans-decaprenyl-1,4-benzoquinol (cpd25886) in ModelSEED biochemistry

formula C58H90O3, charge 0, mass 834.0; SMILES COc1cc(O)c(C)c(C/C=C(\C)CC/C=C(\C)CC/C=C(\C)CC/C=C(\C)CC/C=C(\C)CC/C=C(\C)CC/C=C(\C)CC/C=C(\C)CC/C=C(\C)CCC=C(C)C)c1O; InChIKey XCOXSBLQZPFVGK-RGIWONJESA-N

Synonyms: 2-decaprenyl-6-methoxy-3-methyl-1,4-benzoquinol; 3-[(2E,6E,10E,14E,18E,22E,26E,30E,34E)-3,7,11,15,19,23,27,31,35,39-decamethyltetraconta-2,6,10,14,18,22,26,30,34,38-decaen-1-yl]-5-methoxy-2-methylbenzene-1,4-diol; 6-methoxy-3-methyl-2-decaprenyl-1,4-benzoquinol; 6-methoxy-3-methyl-2-decaprenylhydroquinone; 6-methoxy-5-methyl-2-decaprenyl-1,4-benzoquinol

MetaCyc CPD-9871; ChEBI 64181

Formed in:
- S-Adenosyl-L-methionine + 2-methoxy-6-all trans-decaprenyl-2-methoxy-1,4-benzoquinol <=> S-Adenosyl-homocysteine + H+ + 6-methoxy-3-methyl-2-all-trans-decaprenyl-1,4-benzoquinol (rxn22110, EC 2.1.1.201)
Consumed in:
- O2 + 6-methoxy-3-methyl-2-all-trans-decaprenyl-1,4-benzoquinol + Donor-H2 <=> H2O + Acceptor + 3-demethylubiquinol-10 (rxn25464, EC 1.14.-.-)